Key proteins and important processes in vertebrate HH signaling pathway
Mechanistic insights into the generation and transduction of Hedgehog Signaling. Xiaofeng Qi, et al. Trends Biochem Sci. ;45(5):397-410. PMC7174405, F1

(A) The production and trafficking of HH protein. The precursor of HH is auto-cleaved and HH-N is covalently modified by a cholesterol at the C-terminus; then HH-N is further palmitoylated by HHAT on ER membrane. After these processes, DISP1, a membrane protein located on the cell surface, facilitates the release of HH-N into the extracellular space from the producing cells. Scube2, an extracellular protein assists in the trafficking of HH-N in the extracellular space. In the HH receiving cells, before binding HH-N, the receptor PTCH1 localizes to the cilia and suppress the downstream protein SMO, keeping the GLI transcription factors in an inactive form (GLI-R). (B) The HH signal transduction from PTCH1 to SMO. The HH binding to PTCH1 relieves the inhibition of PTCH1 to SMO, causing SMO to relocate to the cilia. The activated SMO can promote the maturation of GLI to its active form (GLI-A). GLI-A enters the nuclei to turn on the HH signal.

Candidate Homo sapiens genes, from OCR of the figure and alias matching: HHAT, SCUBE2, DISP1, PTCH1, SMO, SUFU
